Pathway figure: Cellular pathways and major players for the induction of the immediate early genes egr (a) and c-jun (b), and downstream targets, with focus on pathways previously linked to learning and memory in honey bees [, , , ]
Paper: Immediate early genes in social insects: a tool to identify brain regions involved in complex behaviors and molecular processes underlying neuroplasticity. Frank M. J. Sommerlandt, et al. Cell Mol Life Sci. 2019;76(4):637-651. PMC6514070, F3
Automatic matches of the figure's words to Homo sapiens gene names (unchecked): EGFR, ELK1, F3

Caption: Potential cellular pathways and major players for the induction of the immediate early genes egr (a) and c-jun (b), and downstream targets, with focus on pathways previously linked to learning and memory in honey bees [, , , ]. a Activation of tyrosine receptor kinases (Trk) by neurotrophins induces via Ras (G protein) and Raf (kinase) the MAPK/ERK pathway, resulting in an activation of the transcription factors (TF) Elk-1 and/or CREB-1. By binding to their consensus target sequences (ETS and CRE sites), the TFs induce the transcription of egr. The Egr protein product in turn functions as a TF and activates the transcription of various late-response target genes. A list of candidate downstream genes in honey bees can be found in Khamis et al. []. Egr additionally auto-regulates its own expression by interacting with the promotor of the egr gene. Alternative regulation pathways include the cAMP-PKA signaling pathway and NMDA receptor-mediated activation of PKC or CaM kinases. b Activation of c-jun is also mediated by the MAP/ERK pathway. Another MAPK signaling pathway includes the c-jun NH2-terminal kinase (JNK), which activates c-jun expression by binding of the MEF2 site in the promotor. c-Jun protein is regulated through phosphorylation by JNK and forms homo- or heterodimers (e.g., with c-Fos) resulting in the activator protein 1 (AP-1) complex, which regulates gene transcription via AP-1 binding sites on the DNA. c-Jun also auto-regulates its own transcription. Pathways compiled after [, , , , –]
